Olfr554 (MGI:MGI:3030388)
Organism: Mus musculus
Type: Gene Ontology causal activity model

Annotated activities:
- Or52m1 acts causally upstream of or within sensory perception of smell [sequence alignment: PMID 14611657]
- Or52m1 acts causally upstream of or within G protein-coupled receptor signaling pathway [sequence alignment: PMID 14611657]
- Or52m1 has olfactory receptor activity [sequence alignment: PMID 14611657]
Other statements:
- Or52m1 (located in membrane) [sequence alignment: PMID 14611657]